Type: chemical
Organism: Homo sapiens

Targets:
- [this chemical] down-regulates DGAT1 by chemical inhibition. Other

Regulator: 959122-11-3
Identifier: CID:24768261